Dibenzo-p-dioxin degradation: steps and enzymes across species

Class: Xenobiotic degradation. Curated in 1 organisms.

Sub-pathway: 2-hydroxymuconate and catechol from dibenzo-p-dioxin
Step 2 of 3:
- 2,2',3-trihydroxybiphenyl dioxygenase (EC 1.13.11.-), 1 protein
